A lipid-related gene of Homo sapiens (LIPID MAPS Proteome Database).

Summary: The protein encoded by this gene belongs to the NR1 subfamily of the nuclear receptor superfamily. The NR1 family members are key regulators of macrophage function, controlling transcriptional programs involved in lipid homeostasis and inflammation. This protein is highly expressed in visceral organs, including liver, kidney and intestine. It forms a heterodimer with retinoid X receptor (RXR), and regulates expression of target genes containing retinoid response elements. Studies in mice lacking this gene suggest that it may play an important role in the regulation of cholesterol homeostasis. Alternatively spliced transcript variants encoding different isoforms have been found for this gene. [provided by RefSeq, Oct 2011]
Function: Nuclear receptor. Interaction with RXR shifts RXR from its role as a silent DNA-binding partner to an active ligand- binding subunit in mediating retinoid responses through target genes defined by LXRES. LXRES are DR4-type response elements characterized by direct repeats of two similar hexanuclotide half- sites spaced by four nucleotides. Plays an important role in the regulation of cholesterol homeostasis, regulating cholesterol uptake through MYLIP-dependent ubiquitination of LDLR, VLDLR and LRP8. Interplays functionally with RORA for the regulation of genes involved in liver metabolism (By similarity).
Induction: By 9-cis retinoic acid (9CRA).
Similarity: Belongs to the nuclear hormone receptor family. NR1 subfamily.
Similarity: Contains 1 nuclear receptor DNA-binding domain.
Subcellular Location: Nucleus {ECO
Subunit: Heterodimer of LXRA and RXR.
Tissue Specificity: Visceral organs specific expression. Strong expression was found in liver, kidney and intestine followed by spleen and to a lesser extent the adrenals.
KEGG pathways: Non-alcoholic fatty liver disease (NAFLD)
GO function: cholesterol binding (TAS); DNA binding (TAS); ligand-activated sequence-specific DNA binding RNA polymerase II transcription factor activity (TAS); RNA polymerase II core promoter proximal region sequence-specific DNA binding (IEA); RNA polymerase II core promoter proximal region sequence-specific DNA binding transcription factor activity involved in positive regulation of transcription (IEA); steroid hormone receptor activity (IEA); sterol response element binding (IDA); transcription coactivator activity (TAS); transcription regulatory region DNA binding (IDA); zinc ion binding (IEA)
GO process: apoptotic cell clearance (IMP); cellular lipid metabolic process (IEA); cellular response to lipopolysaccharide (IDA); cholesterol homeostasis (ISS); gene expression (TAS); lipid homeostasis (ISS); negative regulation of cholesterol storage (IMP); negative regulation of inflammatory response (ISS); negative regulation of interferon-gamma-mediated signaling pathway (NAS); negative regulation of lipid transport (IMP); negative regulation of macrophage activation (ISS); negative regulation of macrophage derived foam cell differentiation (IC); negative regulation of pancreatic juice secretion (ISS); negative regulation of pinocytosis (IMP); negative regulation of proteolysis (IEA); negative regulation of secretion of lysosomal enzymes (ISS); negative regulation of transcription from RNA polymerase II promoter (ISS); positive regulation of cellular protein metabolic process (IMP); positive regulation of cholesterol efflux (IDA); positive regulation of cholesterol homeostasis (IDA); positive regulation of cholesterol transport (IDA); positive regulation of fatty acid biosynthetic process (IMP); positive regulation of lipoprotein lipase activity (IMP); positive regulation of receptor biosynthetic process (IDA); positive regulation of toll-like receptor 4 signaling pathway (IDA); positive regulation of transcription, DNA-templated (IMP); positive regulation of transcription from RNA polymerase II promoter (IDA); positive regulation of triglyceride biosynthetic process (IMP); regulation of cholesterol homeostasis (ISS); regulation of circadian rhythm (TAS); response to progesterone (IDA); sterol homeostasis (ISS); transcription initiation from RNA polymerase II promoter (TAS); triglyceride homeostasis (ISS)
GO component: nuclear chromatin (IDA); nucleoplasm (TAS); nucleus (TAS)
Domains: Liver X receptor; Nuclear hormone receptor, ligand-binding; Nuclear hormone receptor, ligand-binding, core; Steroid hormone receptor; Zinc finger, NHR/GATA-type; Zinc finger, nuclear hormone receptor-type

Together, these records describe NR1H3, nuclear receptor subfamily 1, group H, member 3 (Homo sapiens).